Saarvienin A biosynthetic gene cluster from Amycolatopsis sp. YIM 10 (MIBiG BGC0003274)

Organism: Amycolatopsis sp. YIM 10 (NCBI taxon 2653857)
Biosynthetic class: NRPS, Type I
Locus: CP045480.1, positions 4703335-4760245. Evidence linking the locus to the compound: Correlation of genomic and metabolomic data [doi:10.1002/anie.202425588]
Annotation: completeness unknown, quality questionable.

Compounds
Saarvienin A: C73H105ClN10O22, 1508.7093 Da; SMILES C[C@@]1(NC)[C@@H](OC)[C@H](C)O[C@@H](O[C@H]2[C@H](C)O[C@@H](O[C@H]3[C@H](C)O[C@@H](O[C@@H]4[C@H](O)[C@@H](O)[C@H](C)O[C@H]4O[C@H]5[C@H](C)O[C@@H](OC6=CC=C(C[C@@H](O)C(N[C@@H](CNC(NC[C@@H](C(N[C@@H](C(O)=O)CC7=CC=CC=C7)=O)NC8=O)=O)C(N[C@H]8[C@@H](C9=CNC%10=C9C=C(Cl)C=C%10)C)=O)=O)C=C6)C[C@@]5(N)C)C[C@@]3(NC)C)C[C@H]2O)C1; bioactivity: Antibiotic (antibacterial); structure evidence: NMR [doi:10.1002/anie.202425588]; Mass spectrometry [doi:10.1002/anie.202425588]; MS/MS [doi:10.1002/anie.202425588]; Chemical derivatisation [doi:10.1002/anie.202425588]; X-ray crystallography [doi:10.1002/anie.202425588]

References: doi:10.1002/anie.202425588